probable acyl-CoA dehydrogenase (PA1020)

Organism: Pseudomonas aeruginosa PAO1
Location: Cytoplasmic
General function: metabolic process, oxidation-reduction process
Specific function: oxidoreductase activity, acting on the CH-CH group of donors, flavin adenine dinucleotide binding

Reactions:
a 2,3,4-saturated fatty acyl CoA + an oxidized electron-transfer flavoprotein + H+ => a trans-2-enoyl-CoA + a reduced electron-transfer flavoprotein

Gene Ontology:
Function: oxidoreductase activity, acting on the CH-CH group of donors; flavin adenine dinucleotide binding
Process: metabolic process; oxidation-reduction process